Reaction catalysed:
- 1-O-(1,2-saturated-alkyl)-sn-glycerol + (6R)-L-erythro-5,6,7,8-tetrahydrobiopterin + O2 = a 1-(1-hydroxyalkyl)-sn-glycerol + (6R)-L-erythro-6,7-dihydrobiopterin + H2O
Rhea reactions: 1-O-(1,2-saturated-alkyl)-sn-glycerol + (6R)-L-erythro-5,6,7,8-tetrahydrobiopterin + O2 = a 1-(1-hydroxyalkyl)-sn-glycerol + (6R)-L-erythro-6,7-dihydrobiopterin + H2O (RHEA:36255)
Cofactors recorded on its proteins: Fe cation (6)

Swiss-Prot proteins (6 in 6 organisms):
- Caenorhabditis elegans: agmo-1 (O17554)
- Danio rerio (Zebrafish) (Brachydanio rerio): agmo (Q6NYE4)
- Homo sapiens (Human): AGMO (Q6ZNB7)
- Mus musculus (Mouse): Agmo (Q8BS35)
- Rattus norvegicus (Rat): Agmo (A0JPQ8)
- Xenopus tropicalis (Western clawed frog) (Silurana tropicalis): agmo (Q5M8F9)

This is EC 1.14.16.5, alkylglycerol monooxygenase.
Other names: glyceryl etherase; glyceryl-ether cleaving enzyme; glyceryl-ether monooxygenase
Class: Oxidoreductases (EC 1.-.-.-) > Acting on paired donors, with incorporation or reduction of molecular oxygen. The oxygen incorporated need not be derived from O2 (EC 1.14.-.-) > With reduced pteridine as one donor, and incorporation of one atom of oxygen (EC 1.14.16.-)
Comments:
- The enzyme cleaves alkylglycerols, but does not cleave alkenylglycerols (plasmalogens).
- Requires phospholipids for full activity.
- The product spontaneously breaks down to form a fatty aldehyde and glycerol.
- Formerly EC 1.14.99.17.
